Text mining of the figure suggests these Homo sapiens genes: SENP3, EIF2A, ATF4, TEX264, MAGI1, SENP2, ATF6, PIAS2, XBP1, SENP1, SUMO1, PIAS1

Caption: The role of SUMOylation in the regulation of the ER. SUMOylation plays a pivotal role in maintaining ER homeostasis by precisely modulating the three core pathways of the UPR. (A) In the PERK pathway, PERK can sense ERS abnormalities. SUMOylation influences the degradation of DRP1 via the regulation of SENP3-mediated SUMOylation on DRP1. Additionally, by modifying key proteins such as EIF2α, ATF4, and TEX264, it participates in ER-associated degradation processes, thereby preserving ER homeostasis. (B) In the ATF6 pathway, under physiological conditions, ATF6 is bound to BIP. Upon ERS, ATF6 dissociates from BIP and is transported to the Golgi apparatus for cleavage and activation. SUMOylation dynamically regulates the activation process of ATF6. Specifically, SENP2-mediated SUMOylation of MAGI1 influences the localization and function of ATF6. Moreover, PIAS1-mediated SUMOylation of ATF6(N) affects its responsiveness to ERS. (C) In the IRE1α-XBP1 pathway, upon activation of IRE1α, XBP1 mRNA undergoes splicing. SUMOylation plays a bidirectional regulatory role in this process. Specifically, the SUMOylation of xbp1u mediated by PIAS2 facilitates its degradation, whereas SENP1-mediated deSUMOylation of XBP1s enhances its stability, thereby precisely modulating the expression of ERS-related genes
Paper: Organelle regulation of SUMOylation: regulatory mechanisms and therapeutic application. Menglin Gao, et al. J Adv Res. 2026 Apr;82(NA). PMC13001066, F3
Pathway figure: SUMOylation in the regulation of the ER
